Prkra (protein kinase, interferon inducible double stranded RNA dependent activator)
Mus musculus, PhosphoSitePlus regulatory sites

Protein type: Activator; RNA processing; RNA-binding
UniProt: Q9WTX2

Modified sites with a known effect (1):
- S18 phosphorylation: PPLQREDsGTFSLGK | function: molecular association, regulation; phosphorylation | process: translation, altered; cell growth, inhibited; apoptosis, induced | protein binding: PKR (induced) | PMID 15299031; 16574643; 16861340
